PI3K-Akt signaling pathway
Microglia Mediated Neuroinflammation: Focus on PI3K Modulation. Antonia Cianciulli, et al. Biomolecules. 2020 Jan;10(1):137. PMC7022557, F1

The PI3K-Akt signaling pathway. The PI3K-Akt pathway is involved in some crucial cellular processes including protein synthesis and cell proliferation and survival. The PI3K/Akt pathway is activated by factors that initiate the PI3K signaling pathway via intermediate molecules (IRS), playing an important regulatory role in many cellular survival pathways. The pathway can be activated by a variety of signals, including growth factors (GF), LPS, and insulin (INS), targeting several downstream molecules. This activation is able to modulate cell activities, including cell proliferation, glucose metabolism, cell survival, cell cycle, protein synthesis, and neuronal morphology and plasticity.

Text mining of the figure suggests these Homo sapiens genes: INS, MTOR, BCL2, BAX
Text mining of the figure suggests these Mus musculus genes: pk, Mtor, Bcl2, Bax
